SNX21 (Homo sapiens): relations recorded in Comparative Toxicogenomics Database

SNX21 is affected by 4,4'-sulfonyldiphenol [PMID 31601247]; Lactic Acid [PMID 30851411]; N(alpha)-methyl-L-tryptophan [PMID 31054353]; all-trans-retinoic acid [PMID 23724009]; aristolochic acid A [PMID 33212167]; cisplatin [PMID 27392435]; copper(II) sulfate [PMID 19549813]; doxorubicin [PMID 29803840]; glycidyl methacrylate [PMID 36641056]; ivermectin [PMID 32959892]; menadione [PMID 20044591]; sulindac [PMID 11906190]; sunitinib [PMID 31533062]; temozolomide [PMID 31758290]; thimerosal [PMID 27188386]; urethane [PMID 28818685]; valproic acid [PMID 25979313, 28001369].